Pathway figure: Signaling pathways in cancer progression include the PI3K/Akt/mTOR, Hippo–YAP/TAZ, Wnt/Beta-catenin, and RAS/MAPK pathways
Paper: Dysregulation of MicroRNAs in Hepatocellular Carcinoma: Targeting Oncogenic Signaling Pathways for Innovative Therapies. Yusra Zarlashat, et al. Int J Mol Sci. 2025 Sep;26(17). PMC12428066, F2
Candidate Homo sapiens genes, from OCR of the figure and alias matching: MTOR, PTEN, MST1, SAV1, LATS2, LATS1, TRIM24, GRB2, MIR1246, MIR920, APC, MIR622, WWOX

Caption: Signaling pathways in cancer progression include the PI3K/Akt/mTOR, Hippo–YAP/TAZ, Wnt/β-catenin, and RAS/MAPK pathways. The figure highlights the regulatory roles of miRNAs in these networks, either promoting or inhibiting tumor-related processes such as proliferation, invasion, angiogenesis, metastasis, apoptosis, and drug resistance. (A) In the PI3K/Akt/mTOR pathway, miRNAs regulate central effectors including PI3K, Akt, and mTOR, thereby influencing cell survival and differentiation. (B) In the Hippo–YAP/TAZ pathway, miRNAs control upstream kinases and YAP/TAZ transcriptional activity, shaping tumorigenesis and metastatic potential. (C) In the Wnt/β-catenin pathway, miRNAs modulate β-catenin stability and transcriptional activity, contributing to tissue homeostasis, invasion, and therapy sensitivity. (D) In the RAS/MAPK pathway, miRNAs target RAS, RAF, MEK, and ERK signaling, driving tumor growth, angiogenesis, and invasive behavior. miRNAs shown in green function as tumor suppressors, whereas those in red act as oncomiRs, underscoring their dual roles in cancer. Akt—protein kinase B; APC—adenomatous polyposis coli; AXIN—axis inhibition protein; β-TrCP—beta-transducin repeat-containing protein; CK1—casein kinase 1; DVL—Dishevelled segment polarity protein; ERK—extracellular signal-regulated kinase; GDP—guanosine diphosphate; GF—growth factor; GRB-2—growth factor receptor-bound protein 2; GSK3—glycogen synthase kinase 3; GTP—guanosine triphosphate; LATS1/2—large tumor suppressor kinases 1 and 2; MAPK—mitogen-activated protein kinase; MEK—MAP/ERK kinase; miR—microRNA; MOB—Mps one binder; MST1/2—mammalian Ste20-like serine/threonine kinases 1 and 2; mTOR—mechanistic (mammalian) target of rapamycin; P—protein; PI3K—phosphatidylinositol 3-kinase; PTEN—phosphatase and tensin homolog; RAF—rapidly accelerated fibrosarcoma; RAS—rat sarcoma small GTPase; SAV1—Salvador family WW domain-containing protein 1; SOS—Son of Sevenless; TEAD—TEA domain transcription factor; TRIM24—tripartite motif-containing 24; Wnt—Wingless/Int-1; WWOX—WW domain-containing oxidoreductase; YAP/TAZ—Yes-associated protein/transcriptional co-activator with PDZ-binding motif
